ZNF326
Organism: Homo sapiens
Identifier: Q5BKZ1
Protein name: DBIRD complex subunit ZNF326

Regulation collected from pathway and interaction resources:
- FOXP3 (Forkhead box protein P3) regulates transcription of ZNF326 [HTRIdb; PMID 20554955]
- TRIM28 (Transcription intermediary factor 1-beta) regulates transcription of ZNF326 [PAZAR; PMID 17542650]

Intercellular roles and location: intracellular